# NR0B1
Organism: Homo sapiens
Identifier: P51843
Protein name: Nuclear receptor subfamily 0 group B member 1

Regulation collected from pathway and interaction resources:
NR5A1 (Steroidogenic factor 1) activates NR0B1 [HINT, HPRD, HuRI, InnateDB, IntAct, Lit-BM-17, SignaLink3; PMID 11459805, 11713202, 14963109, 25910212, 25416956, 32296183, 11196480, 21071413, 23331499]
ESRRB (Steroid hormone receptor ERR2) activates NR0B1 [SignaLink3; PMID 12482977, 23331499]
RNF31 (E3 ubiquitin-protein ligase RNF31) activates NR0B1 [Lit-BM-17, SIGNOR; PMID 19237537]
Signalling regulators without a cited paper, each inhibits NR0B1: SOX6 [Wang]
NR5A1 (Steroidogenic factor 1) induces transcription of NR0B1 [ARACNe-GTEx, ExTRI, TFactS, TRRD, TRRUST, DoRothEA confidence A; PMID 10446902, 11990799, 16439455, 16857744, 19188450, 7677767, 9121493, 9232190, 9658405]
EWSR1 (RNA-binding protein EWS) induces transcription of NR0B1 [ExTRI, TRRUST; PMID 16206264, 18591936, 18626011]
ESRRB (Steroid hormone receptor ERR2) induces transcription of NR0B1 [ExTRI, Pavlidis2021; PMID 23169531, 23508100]
SF1 (Splicing factor 1) induces transcription of NR0B1 [TRRUST; PMID 11923472, 9232190]
ESRRA (Steroid hormone receptor ERR1) induces transcription of NR0B1 [ExTRI, NTNU.Curated; PMID 16314306]
ESRRG (Estrogen-related receptor gamma) induces transcription of NR0B1 [ExTRI, TRRUST, DoRothEA confidence D; PMID 16314306]
NANOG (Homeobox protein NANOG) induces transcription of NR0B1 [TFactS; PMID 20937355]
NR3C1 (Glucocorticoid receptor) induces transcription of NR0B1 [ExTRI, NTNU.Curated; PMID 16857744]
POU5F1 (POU domain, class 5, transcription factor 1) induces transcription of NR0B1 [ExTRI, GEREDB, NTNU.Curated, Pavlidis2021; PMID 18471437]
SOX2 (Transcription factor SOX-2) induces transcription of NR0B1 [Pavlidis2021; PMID 23169531]
STAT3 (Signal transducer and activator of transcription 3) induces transcription of NR0B1 [ExTRI, GEREDB, NTNU.Curated, Pavlidis2021; PMID 18471437]
Transcription factors without a cited paper, each represses transcription of NR0B1: NR2F1 [TFactS]
hsa-miR-561 targets the mRNA of NR0B1 [miRTarBase; PMID 24104199]
Small molecules without a cited paper, each acts on NR0B1: 138911098, 249332, 5311 [CancerDrugsDB]
Binding partners, no direction known: COPS2 [HPRD, Lit-BM-17, MPPI, SPIKE; PMID 10713076, 16713569]; NRIP1 [Cui2007, HPRD, Wang; PMID 11459805]; PHB2 [Cui2007, Wang]; PPARG [BioGRID, HINT, HPRD, Lit-BM-17; PMID 22843091, 18381063, 15604093]; RORA [HPRD, Lit-BM-17, SPIKE; PMID 16713569]; SREBF1 [HPRD, Lit-BM-17, SPIKE; PMID 11713202, 16713569]

Intercellular roles and location: intracellular, receptor, transmembrane
SignaLink pathways: Nuclear hormone receptor